Benzoxazinoid biosynthesis in Escherichia coli
Subsystem of Escherichia_coli_MG1655_HMOs (BioModels MODEL2405300001), a genome-scale metabolic model of Escherichia coli. It holds 1 reaction and 2 genes.
The model assigns no subsystems; reactions are grouped by the KEGG pathway of their KEGG reaction, so a group may be only a fragment of its pathway.

- C'-(3-Indolyl)-glycerol 3-phosphate -> Glyceraldehyde 3-phosphate + Indole in the cytosol. Tryptophan synthase (indoleglycerol phosphate) (EC 4.1.2.8, 4.2.1.20), encoded by NP_415777.1 or (NP_415776.1 and NP_415777.1).